A compound

Properties
  Formula: H2MoO4
  Exact mass: 163.9007
  Mol weight: 161.96

Reactions
  Adenylated molybdopterin + this compound <=> Molybdoenzyme molybdenum cofactor + AMP + H2O (R09735, EC 2.10.1.1)

Pathways
  ABC transporters (map02010)

The compound described above: Molybdate
KEGG compound C06232

Cross-references
  PubChem: 8475
  ChEBI: 36264
